Pathway figure: Visualization of the differential impact of compartmentalized cysteine oxidation events, as compared to diffuse oxidation events on signal transduction cascades
Paper: REDOX-BASED REGULATION OF SIGNAL TRANSDUCTION: PRINCIPLES, PITFALLS, AND PROMISES. Yvonne M. W. Janssen-Heininger, et al. Free Radic Biol Med. ;45(1):1-17. PMC2453533, Figure 6
Candidate Homo sapiens genes, from OCR of the figure and alias matching: NOS3, HMOX2, NOS2, NOS1

Caption: Visualization of the differential impact of compartmentalized cysteine oxidation events, as compared to diffuse oxidation events on signal transduction cascades. The left panel represents a hypothetical schematic illustrating the compartmentalized cysteine oxidation events, S1-Ox, and S2-Ox, following the localized activation of NOX or NOS, which lead to activation of regulator X, which in turn evokes response X. The panel on the right represents diverse intracellular cysteine oxidation events S1-Ox, S3-Ox, and S4-Ox that occur in response to extracellularly encountered H2O2 or NO/SNO. This scenario leads to a different biological response (Z). Activation of Regulator X does not occur, because of lack of oxidation S2, and the oxidation of S3 which activates regulator Y, which in turn inhibits Pathway X. Instead, because of oxidation event S4, activation of regulator Z occurs, leading to activation of pathway Y, and response Z. The scenarios illustrated are strictly hypothetical.
